Relations of Homo sapiens MEMO1P1 in Comparative Toxicogenomics Database, through Pathway Commons

MEMO1P1 is affected by aristolochic acid A [PMID 33212167].